Curated chemical-gene interactions, Comparative Toxicogenomics Database (part 20 of 41)
Organism: Mus musculus

- [Streptozocin co-treated with the compound] results in increased expression of MMP7 mRNA (PMID 29127188)
- [the compound co-treated with Cholesterol, Dietary] results in increased expression of MMP9 mRNA (PMID 20835264)
- [the compound co-treated with Cholesterol, Dietary] results in increased expression of MMP9 protein (PMID 20835264)
- [the compound co-treated with Streptozocin] results in increased expression of MMP9 mRNA (PMID 29988851)
- the compound promotes the reaction [arsenite results in increased expression of MMP9 mRNA] (PMID 18296743)
- Glucagon analog inhibits the reaction [[the compound co-treated with Streptozocin] results in increased expression of MMP9 mRNA] (PMID 29988851)
- [Methionine deficiency co-treated with Choline deficiency co-treated with the compound] promotes the reaction [cyanoginosin LR results in increased expression of MMP9 protein] (PMID 34416350)
- NLRP3 protein affects the reaction [[Methionine deficiency co-treated with Choline deficiency co-treated with the compound] promotes the reaction [cyanoginosin LR results in increased expression of MMP9 protein]] (PMID 34416350)
- Simvastatin inhibits the reaction [[the compound co-treated with Cholesterol, Dietary] results in increased expression of MMP9 mRNA] (PMID 20835264)
- Simvastatin inhibits the reaction [[the compound co-treated with Cholesterol, Dietary] results in increased expression of MMP9 protein] (PMID 20835264)
- xiongshao inhibits the reaction [the compound results in increased expression of MMP9 mRNA] (PMID 21611899)
- [the compound co-treated with 2,2',4,4'-tetrabromodiphenyl ether] results in increased expression of MOGAT1 mRNA (PMID 29523931)
- [the compound co-treated with Dietary Sucrose] results in increased expression of MOGAT1 mRNA (PMID 28433925)
- [Streptozocin co-treated with the compound] results in increased expression of MOGAT1 mRNA (PMID 29127188)
- 3,4,3',4'-tetrachlorobiphenyl inhibits the reaction [the compound results in increased expression of MORC3 mRNA] (PMID 19467301)
- Rimonabant inhibits the reaction [the compound results in increased expression of MOSPD1 mRNA] (PMID 19030233)
- 3,4,3',4'-tetrachlorobiphenyl inhibits the reaction [the compound results in increased expression of MPC1 mRNA] (PMID 19467301)
- 3,4,3',4'-tetrachlorobiphenyl inhibits the reaction [the compound results in increased expression of MPC2 mRNA] (PMID 19467301)
- [Ethanol co-treated with the compound co-treated with 5-aminoisoquinolinone] results in decreased expression of MPO protein (PMID 27984176)
- [Ethanol co-treated with the compound co-treated with N-(oxo-5,6-dihydrophenanthridin-2-yl)-N,N-dimethylacetamide hydrochloride] results in decreased expression of MPO protein (PMID 27984176)
- [Ethanol co-treated with the compound co-treated with olaparib] results in decreased expression of MPO protein (PMID 27984176)
- neohesperidin inhibits the reaction [the compound results in increased expression of MPO protein] (PMID 32759940)
- Diethylhexyl Phthalate inhibits the reaction [[Streptozocin co-treated with the compound] results in increased expression of MPPED1 mRNA] (PMID 33484791)
- [Streptozocin co-treated with the compound] results in increased expression of MPPED1 mRNA (PMID 33484791)
- 3,4,3',4'-tetrachlorobiphenyl inhibits the reaction [the compound results in increased expression of MPZL2 mRNA] (PMID 19467301)
- [bisphenol A co-treated with the compound] results in decreased expression of MRC1 mRNA (PMID 34749877)
- gingerenone A promotes the reaction [the compound results in increased expression of MRC1 mRNA] (PMID 28556482)
- [Smoke co-treated with Methionine deficiency co-treated with Choline deficiency co-treated with the compound] results in increased expression of MRC1 mRNA (PMID 31678261)
- [Streptozocin co-treated with the compound co-treated with Diethylhexyl Phthalate] results in increased expression of MROH6 mRNA (PMID 33484791)
- 3,4,3',4'-tetrachlorobiphenyl inhibits the reaction [the compound results in increased expression of MRPL19 mRNA] (PMID 19467301)
- [the compound co-treated with perfluorooctane sulfonic acid] results in increased expression of MRPL51 mRNA (PMID 33483757)
- 3,4,3',4'-tetrachlorobiphenyl inhibits the reaction [the compound results in increased expression of MRPL55 mRNA] (PMID 19467301)
- MRTFA protein affects the reaction [the compound results in increased expression of RELA protein] (PMID 33779332)
- MRTFA protein affects the reaction [the compound results in increased expression of SMAD3 mRNA] (PMID 33779332)
- MRTFA protein affects the reaction [the compound results in increased expression of TGFB1 mRNA] (PMID 33779332)
- MRTFA protein affects the reaction [the compound results in increased expression of TNF mRNA] (PMID 33779332)
- Diethylhexyl Phthalate inhibits the reaction [[Streptozocin co-treated with the compound] results in increased expression of MS4A3 mRNA] (PMID 33484791)
- [Streptozocin co-treated with the compound] results in increased expression of MS4A3 mRNA (PMID 33484791)
- [Streptozocin co-treated with the compound] results in increased expression of MSLN mRNA (PMID 29127188)
- [the compound co-treated with Dietary Sucrose] results in decreased expression of MSMO1 mRNA (PMID 28433925)
- [the compound co-treated with Dietary Sucrose] results in increased expression of MSN protein (PMID 39910959)
- 3,4,3',4'-tetrachlorobiphenyl inhibits the reaction [the compound results in increased expression of MSRB1 mRNA] (PMID 19467301)
- arsenite promotes the reaction [the compound results in decreased expression of MT1 mRNA] (PMID 18296743)
- [the compound co-treated with sodium arsenite] results in increased expression of MT1 mRNA (PMID 28283972)
- [the compound co-treated with Thioctic Acid] results in decreased expression of MT1 mRNA (PMID 18367378)
- Zinc inhibits the reaction [the compound results in decreased expression of MT1 mRNA] (PMID 27370414)
- Zinc inhibits the reaction [the compound results in decreased expression of MT1 protein] (PMID 27370414)
- Cadmium inhibits the reaction [the compound results in increased expression of MT2 mRNA] (PMID 34875320)
- [the compound co-treated with Choline deficiency] results in increased expression of MT2 mRNA (PMID 29246445)
- [the compound co-treated with sodium arsenite] results in increased expression of MT2 mRNA (PMID 28283972)
- NEIL1 affects the reaction [the compound results in increased expression of MT2 mRNA] (PMID 21285402)
- PANX1 gene mutant form inhibits the reaction [[the compound co-treated with Choline deficiency] results in increased expression of MT2 mRNA] (PMID 29246445)
- Diethylhexyl Phthalate inhibits the reaction [[Streptozocin co-treated with the compound] results in increased expression of MT3 mRNA] (PMID 33484791)
- [Streptozocin co-treated with the compound] results in increased expression of MT3 mRNA (PMID 33484791)
- [the compound co-treated with Choline deficiency] results in increased expression of MTHFD1L mRNA (PMID 29246445)
- PANX1 gene mutant form inhibits the reaction [[the compound co-treated with Choline deficiency] results in increased expression of MTHFD1L mRNA] (PMID 29246445)
- [Streptozocin co-treated with the compound] results in increased expression of MTHFR mRNA (PMID 29127188)
- Diethylhexyl Phthalate promotes the reaction [[Streptozocin co-treated with the compound] results in decreased phosphorylation of MTOR protein] (PMID 33484791)
- Quercetin inhibits the reaction [the compound results in increased expression of MTOR mRNA] (PMID 24025686)
- Quercetin inhibits the reaction [the compound results in increased expression of MTOR protein] (PMID 24025686)
- [Streptozocin co-treated with the compound] results in decreased phosphorylation of MTOR protein (PMID 33484791)
- [Streptozocin co-treated with the compound] results in decreased expression of MTR mRNA (PMID 29127188)
- [the compound co-treated with perfluorooctane sulfonic acid] results in increased expression of MTTP protein (PMID 32979393)
- [the compound co-treated with Tetrachlorodibenzodioxin] results in decreased expression of MTTP mRNA (PMID 27713108)
- [Dietary Sucrose co-treated with the compound co-treated with bisphenol A co-treated with Diethylhexyl Phthalate co-treated with Tetrachlorodibenzodioxin co-treated with 2,4,5,2',4',5'-hexachlorobiphenyl] results in increased expression of MTTP mRNA (PMID 30722647)
- [endosulfan sulfate co-treated with the compound] results in increased expression of MTTP mRNA (PMID 33070067)
- [the compound co-treated with Dietary Sucrose] results in decreased expression of MUG1 protein (PMID 39910959)
- 3,4,3',4'-tetrachlorobiphenyl inhibits the reaction [the compound results in increased expression of MUG3-PS mRNA] (PMID 19467301)
- Resveratrol inhibits the reaction [the compound affects the expression of MUP1 mRNA] (PMID 17086191)
- [propiconazole affects the susceptibility to the compound] which affects the expression of MUP15 mRNA (PMID 39718591)
- [propiconazole affects the susceptibility to the compound] which affects the expression of MUP17 mRNA (PMID 39718591)
- Resveratrol inhibits the reaction [the compound affects the expression of MUP3 mRNA] (PMID 17086191)
- [the compound co-treated with Dietary Sucrose] results in decreased expression of MVD mRNA (PMID 28433925)
- [the compound co-treated with Thioctic Acid] results in decreased expression of MVD mRNA (PMID 18367378)
- [the compound co-treated with Dietary Sucrose] results in decreased expression of MVK mRNA (PMID 28433925)
- [Diethylnitrosamine co-treated with the compound] affects the expression of MYC mRNA (PMID 30826251)
- [perfluorooctanoic acid co-treated with the compound] results in increased expression of MYC mRNA (PMID 30711707)
- Rimonabant inhibits the reaction [the compound results in increased expression of MYCBP2 mRNA] (PMID 19030233)
- [Vinyl Chloride co-treated with the compound co-treated with Dietary Carbohydrates] results in increased expression of MYCN mRNA (PMID 37061008)
- bergenin inhibits the reaction [[Streptozocin co-treated with the compound] results in increased expression of MYD88 mRNA] (PMID 37482253)
- bergenin inhibits the reaction [[Streptozocin co-treated with the compound] results in increased expression of MYD88 protein] (PMID 37482253)
- bisphenol A promotes the reaction [the compound results in increased expression of MYD88 mRNA] (PMID 33265944)
- [the compound co-treated with Streptozocin] results in increased expression of MYD88 mRNA (PMID 27769711)
- esculetin inhibits the reaction [[the compound co-treated with Streptozocin] results in increased expression of MYD88 mRNA] (PMID 27769711)
- nuciferine inhibits the reaction [the compound results in increased expression of MYD88 protein] (PMID 38006352)
- scutellarin inhibits the reaction [[Streptozocin co-treated with the compound] results in increased expression of MYD88 mRNA] (PMID 34610774)
- [Streptozocin co-treated with the compound] results in increased expression of MYD88 mRNA (PMID 34610774, 37482253)
- [Streptozocin co-treated with the compound] results in increased expression of MYD88 protein (PMID 37482253)
- [the compound co-treated with Dietary Sucrose co-treated with 9,10-Dimethyl-1,2-benzanthracene] results in increased expression of MYH11 protein (PMID 39910959)
- [[Cadmium Chloride results in increased abundance of Cadmium] which co-treated with the compound] results in increased expression of MYH7 mRNA (PMID 30912652)
- [the compound co-treated with Dietary Sucrose co-treated with 9,10-Dimethyl-1,2-benzanthracene] results in increased expression of MYL12A protein (PMID 39910959)
- [the compound co-treated with Dietary Sucrose co-treated with 9,10-Dimethyl-1,2-benzanthracene] results in decreased expression of MYLK protein (PMID 39910959)
- 3,4,3',4'-tetrachlorobiphenyl inhibits the reaction [the compound results in increased expression of N4BP2L1 mRNA] (PMID 19467301)
- 3,4,3',4'-tetrachlorobiphenyl inhibits the reaction [the compound results in increased expression of NAMPT mRNA] (PMID 19467301)
- torularhodin inhibits the reaction [the compound results in decreased expression of NAMPT protein] (PMID 36234935)
- 3,4,3',4'-tetrachlorobiphenyl inhibits the reaction [the compound results in increased expression of NANP mRNA] (PMID 19467301)
- [the compound co-treated with Dietary Sucrose] results in increased expression of NAP1L1 protein (PMID 39910959)
- Rimonabant inhibits the reaction [the compound results in increased expression of NAP1L1 mRNA] (PMID 19030233)
- 3,4,3',4'-tetrachlorobiphenyl inhibits the reaction [the compound results in increased expression of NARF mRNA] (PMID 19467301)
- 3,4,3',4'-tetrachlorobiphenyl inhibits the reaction [the compound results in increased expression of NAT8F2 mRNA] (PMID 19467301)
- [the compound co-treated with bromodichloromethane] affects the localization of NCF2 protein (PMID 23438451)
- Rimonabant inhibits the reaction [the compound results in increased expression of NCL mRNA] (PMID 19030233)
- 3,4,3',4'-tetrachlorobiphenyl inhibits the reaction [the compound results in increased expression of NDFIP1 mRNA] (PMID 19467301)
- 3,4,3',4'-tetrachlorobiphenyl inhibits the reaction [the compound results in increased expression of NDUFA7 mRNA] (PMID 19467301)
- Rimonabant inhibits the reaction [the compound results in decreased expression of NDUFB11 mRNA] (PMID 19030233)
- Rimonabant inhibits the reaction [the compound results in decreased expression of NDUFB9 mRNA] (PMID 19030233)
- Metformin inhibits the reaction [[Streptozocin co-treated with the compound] results in decreased expression of NDUFS8 mRNA] (PMID 37337224)
- Rimonabant inhibits the reaction [the compound results in decreased expression of NDUFS8 mRNA] (PMID 19030233)
- [Streptozocin co-treated with the compound] results in decreased expression of NDUFS8 mRNA (PMID 37337224)
- tianhuang inhibits the reaction [[Streptozocin co-treated with the compound] results in decreased expression of NDUFS8 mRNA] (PMID 37337224)
- torularhodin inhibits the reaction [the compound results in decreased expression of NDUFS8 protein] (PMID 36234935)
- [propiconazole affects the susceptibility to the compound] which affects the expression of NEBL mRNA (PMID 39718591)
- Rimonabant inhibits the reaction [the compound results in increased expression of NEDD4 mRNA] (PMID 19030233)
- NEIL1 affects the reaction [the compound results in decreased expression of SLCO1A1 mRNA] (PMID 21285402)
- NEIL1 affects the reaction [the compound results in decreased expression of VDAC1 protein] (PMID 21285402)
- NEIL1 affects the reaction [the compound results in increased expression of NT5E mRNA] (PMID 21285402)
- NEIL1 affects the reaction [the compound results in increased expression of RCAN2 mRNA] (PMID 21285402)
- NEIL1 affects the reaction [the compound results in increased expression of S100A10 mRNA] (PMID 21285402)
- NEIL1 affects the reaction [the compound results in increased expression of SAA1 mRNA] (PMID 21285402)
- NEIL1 affects the reaction [the compound results in increased expression of SAA2 mRNA] (PMID 21285402)
- NEIL1 affects the susceptibility to the compound (PMID 21285402)
- Rimonabant inhibits the reaction [the compound results in increased expression of NEK7 mRNA] (PMID 19030233)
- Rimonabant inhibits the reaction [the compound results in increased expression of NFATC3 mRNA] (PMID 19030233)
- [the compound co-treated with obeticholic acid] results in decreased expression of NFE2L2 protein (PMID 35267068)
- [the compound co-treated with PX-102] results in decreased expression of NFE2L2 protein (PMID 35267068)
- [the compound co-treated with Streptozocin] results in decreased expression of NFE2L2 mRNA (PMID 33359794)
- [the compound co-treated with Streptozocin] results in decreased expression of NFE2L2 protein (PMID 33359794)
- the compound results in decreased expression of and affects the localization of NFE2L2 protein (PMID 27370414)
- Escin inhibits the reaction [the compound results in decreased expression of NFE2L2 protein] (PMID 36905866)
- Ethanol promotes the reaction [the compound results in decreased expression of NFE2L2 protein] (PMID 35863473)
- Exenatide inhibits the reaction [the compound affects the localization of NFE2L2 protein] (PMID 30253173)
- Exenatide inhibits the reaction [the compound results in increased expression of NFE2L2 mRNA] (PMID 30253173)
- [gastrodin co-treated with the compound] results in increased phosphorylation of NFE2L2 protein (PMID 26634892)
- ginsenoside Rg3 inhibits the reaction [[Streptozocin co-treated with the compound] results in decreased expression of and affects the localization of NFE2L2 protein] (PMID 39579577)
- ginsenoside Rh4 inhibits the reaction [[the compound co-treated with Streptozocin] results in decreased expression of NFE2L2 mRNA] (PMID 33359794)
- ginsenoside Rh4 inhibits the reaction [[the compound co-treated with Streptozocin] results in decreased expression of NFE2L2 protein] (PMID 33359794)
- Melatonin inhibits the reaction [[Particulate Matter co-treated with the compound] results in decreased expression of NFE2L2 protein] (PMID 37994397)
- [methylmercuric chloride co-treated with the compound] results in decreased expression of NFE2L2 mRNA (PMID 39921560)
- neohesperidin inhibits the reaction [the compound results in decreased expression of NFE2L2 mRNA] (PMID 32759940)
- NFE2L2 gene mutant form results in increased susceptibility to the compound (PMID 27311796)
- NFE2L2 protein affects the reaction [the compound results in decreased expression of NR1H3 mRNA] (PMID 27311796)
- NFE2L2 protein affects the reaction [the compound results in decreased expression of NR1H4 mRNA] (PMID 27311796)
- NFE2L2 protein affects the reaction [the compound results in decreased expression of PPARA mRNA] (PMID 27311796)
- NFE2L2 protein affects the reaction [the compound results in increased expression of PPARGC1A mRNA] (PMID 27311796)
- NFE2L2 protein affects the reaction [the compound results in increased expression of SREBF1 mRNA] (PMID 27311796)
- NFE2L2 protein affects the reaction [Escin inhibits the reaction [the compound results in decreased expression of NQO1 protein]] (PMID 36905866)
- NFE2L2 protein affects the reaction [Escin inhibits the reaction [the compound results in decreased expression of PPARA mRNA]] (PMID 36905866)
- NFE2L2 protein affects the reaction [Escin inhibits the reaction [the compound results in decreased expression of PPARA protein]] (PMID 36905866)
- NFE2L2 protein affects the reaction [Escin inhibits the reaction [the compound results in increased expression of SQSTM1 protein]] (PMID 36905866)
- NFE2L2 protein affects the reaction [Escin inhibits the reaction [the compound results in increased expression of SREBF1 mRNA]] (PMID 36905866)
- NFE2L2 protein affects the reaction [Escin inhibits the reaction [the compound results in increased expression of SREBF1 protein]] (PMID 36905866)
- NFE2L2 protein affects the susceptibility to the compound (PMID 28555106)
- nuciferine inhibits the reaction [the compound results in decreased expression of NFE2L2 protein] (PMID 38006352)
- [Particulate Matter co-treated with the compound] results in decreased expression of NFE2L2 protein (PMID 37994397)
- [perfluorohexanesulfonic acid co-treated with the compound co-treated with Dietary Carbohydrates] results in increased expression of NFE2L2 mRNA (PMID 32991729)
- [perfluorooctane sulfonic acid co-treated with the compound co-treated with Dietary Carbohydrates] results in increased expression of NFE2L2 mRNA (PMID 32991729)
- Plant Extracts inhibits the reaction [the compound results in decreased expression of NFE2L2 protein] (PMID 30713255)
- Quercetin inhibits the reaction [the compound results in increased expression of NFE2L2 mRNA] (PMID 27260466)
- Resveratrol inhibits the reaction [the compound results in decreased expression of NFE2L2 mRNA] (PMID 24812660)
- Resveratrol inhibits the reaction [the compound results in increased expression of NFE2L2 mRNA] (PMID 27260466)
- scutellarin inhibits the reaction [[Streptozocin co-treated with the compound] results in decreased expression of NFE2L2 mRNA] (PMID 34610774)
- scutellarin inhibits the reaction [[Streptozocin co-treated with the compound] results in decreased expression of NFE2L2 protein] (PMID 34610774)
- [[sodium arsenite results in increased abundance of Arsenic] which co-treated with the compound] results in decreased expression of NFE2L2 protein (PMID 31238026)
- [Streptozocin co-treated with the compound] results in decreased expression of and affects the localization of NFE2L2 protein (PMID 39579577)
- [Streptozocin co-treated with the compound] results in decreased expression of NFE2L2 mRNA (PMID 24707343, 34610774)
- [Streptozocin co-treated with the compound] results in decreased expression of NFE2L2 protein (PMID 24707343, 34610774)
- sulforaphane inhibits the reaction [[Streptozocin co-treated with the compound] results in decreased expression of NFE2L2 mRNA] (PMID 24707343)
- sulforaphane inhibits the reaction [[Streptozocin co-treated with the compound] results in decreased expression of NFE2L2 protein] (PMID 24707343)
- Thioctic Acid inhibits the reaction [the compound results in increased expression of NFE2L2 mRNA] (PMID 27260466)
- Zinc deficiency promotes the reaction [the compound results in decreased expression of NFE2L2 protein] (PMID 27370414)
- Zinc inhibits the reaction [the compound results in decreased expression of and affects the localization of NFE2L2 protein] (PMID 27370414)
- 3,4,3',4'-tetrachlorobiphenyl inhibits the reaction [the compound results in increased expression of NFIX mRNA] (PMID 19467301)
- bisphenol A promotes the reaction [the compound results in increased expression of NFKB1 mRNA] (PMID 33265944)
- Ethanol promotes the reaction [the compound results in increased expression of NFKB1 mRNA] (PMID 35863473)
- scutellarin inhibits the reaction [[Streptozocin co-treated with the compound] results in increased expression of NFKB1 mRNA] (PMID 34610774)
- [Streptozocin co-treated with the compound] results in increased expression of NFKB1 mRNA (PMID 34610774)
- tectorigenin inhibits the reaction [the compound results in increased expression of NFKB1 mRNA] (PMID 35390440)
- Anthocyanins inhibits the reaction [the compound results in increased degradation of NFKBIA protein] (PMID 24795233)
- bardoxolone methyl inhibits the reaction [the compound results in decreased expression of NFKBIA protein] (PMID 25637688)
- nuciferine inhibits the reaction [the compound results in decreased expression of NFKBIA protein] (PMID 35755273)
- nuciferine inhibits the reaction [the compound results in increased phosphorylation of NFKBIA protein] (PMID 38006352)
- trelagliptin inhibits the reaction [the compound results in increased phosphorylation of NFKBIA protein] (PMID 33421258)
- scutellarin inhibits the reaction [[Streptozocin co-treated with the compound] results in decreased expression of NFKBIB mRNA] (PMID 34610774)
- [Streptozocin co-treated with the compound] results in decreased expression of NFKBIB mRNA (PMID 34610774)
- 3,4,3',4'-tetrachlorobiphenyl inhibits the reaction [the compound results in increased expression of NGEF mRNA] (PMID 19467301)
- 3,4,3',4'-tetrachlorobiphenyl inhibits the reaction [the compound results in increased expression of NHERF1 mRNA] (PMID 19467301)
- 3,4,3',4'-tetrachlorobiphenyl inhibits the reaction [the compound results in increased expression of NHLRC2 mRNA] (PMID 19467301)
- [the compound co-treated with Dietary Sucrose] results in decreased expression of NIBAN1 protein (PMID 39910959)
- [the compound co-treated with Choline deficiency] results in increased expression of NID1 mRNA (PMID 29246445)
- PANX1 gene mutant form inhibits the reaction [[the compound co-treated with Choline deficiency] results in increased expression of NID1 mRNA] (PMID 29246445)
- Rimonabant inhibits the reaction [the compound results in increased expression of NID1 mRNA] (PMID 19030233)
- [the compound co-treated with Dietary Sucrose] results in decreased expression of NIF3L1 protein (PMID 39910959)
- 3,4,3',4'-tetrachlorobiphenyl inhibits the reaction [the compound results in increased expression of NLN mRNA] (PMID 19467301)
- [[Air Pollutants results in increased abundance of Particulate Matter] which results in increased susceptibility to the compound] which results in increased expression of NLRP3 mRNA (PMID 37062408)
- Anthocyanins inhibits the reaction [the compound results in increased expression of NLRP3 protein] (PMID 24795233)
- aucubin inhibits the reaction [[Streptozocin co-treated with the compound] results in increased expression of NLRP3 protein] (PMID 35961541)
- [bisphenol A co-treated with the compound] results in increased expression of NLRP3 protein (PMID 33265944)
- bisphenol A promotes the reaction [the compound results in increased expression of NLRP3 mRNA] (PMID 33265944)
- [the compound co-treated with Particulate Matter] results in increased expression of NLRP3 protein (PMID 29571893)
- [the compound co-treated with Streptozocin] results in increased expression of NLRP3 mRNA (PMID 37473909)
- [the compound co-treated with Streptozocin] results in increased expression of NLRP3 protein (PMID 37473909)
- the compound promotes the reaction [PYCARD protein binds to NLRP3 protein] (PMID 24508291)
- loganin inhibits the reaction [[the compound co-treated with Streptozocin] results in increased expression of NLRP3 mRNA] (PMID 37473909)
- loganin inhibits the reaction [[the compound co-treated with Streptozocin] results in increased expression of NLRP3 protein] (PMID 37473909)
- NLRP3 gene mutant form inhibits the reaction [the compound results in decreased expression of OCLN protein] (PMID 26293846)
- NLRP3 gene mutant form inhibits the reaction [the compound results in decreased expression of TJP1 protein] (PMID 26293846)
- NLRP3 gene mutant form inhibits the reaction [the compound results in decreased expression of TJP2 protein] (PMID 26293846)
- NLRP3 gene mutant form results in decreased susceptibility to the compound (PMID 26293846)
- NLRP3 protein affects the reaction [[Methionine deficiency co-treated with Choline deficiency co-treated with the compound co-treated with cyanoginosin LR] results in increased expression of NOS2 protein] (PMID 34416350)
- NLRP3 protein affects the reaction [[Methionine deficiency co-treated with Choline deficiency co-treated with the compound co-treated with cyanoginosin LR] results in increased expression of PTGS2 protein] (PMID 34416350)
- NLRP3 protein affects the reaction [[Methionine deficiency co-treated with Choline deficiency co-treated with the compound co-treated with cyanoginosin LR] results in increased expression of S100B protein] (PMID 34416350)
- NLRP3 protein affects the reaction [[Methionine deficiency co-treated with Choline deficiency co-treated with the compound] promotes the reaction [cyanoginosin LR results in decreased expression of TJP1 protein]] (PMID 34416350)
- NLRP3 protein affects the reaction [[Methionine deficiency co-treated with Choline deficiency co-treated with the compound] promotes the reaction [cyanoginosin LR results in increased expression of TNF protein]] (PMID 34416350)
- NLRP3 protein promotes the reaction [[Streptozocin co-treated with the compound] results in decreased expression of TJP1 protein] (PMID 27783111)
- NLRP3 protein promotes the reaction [[Streptozocin co-treated with the compound] results in decreased expression of TJP2 protein] (PMID 27783111)
- Particulate Matter promotes the reaction [the compound results in increased expression of NLRP3 protein] (PMID 29571893)
- PYCARD gene mutant form inhibits the reaction [the compound promotes the reaction [PYCARD protein binds to NLRP3 protein]] (PMID 24508291)
- SMPD1 protein affects the reaction [the compound affects the localization of NLRP3 protein] (PMID 26980705)
- [Streptozocin co-treated with the compound] results in increased expression of NLRP3 protein (PMID 35961541)
- 3,4,3',4'-tetrachlorobiphenyl inhibits the reaction [the compound results in increased expression of NMD3 mRNA] (PMID 19467301)
- 3,4,3',4'-tetrachlorobiphenyl inhibits the reaction [the compound results in increased expression of NMRK1 mRNA] (PMID 19467301)
- [the compound co-treated with perfluoro-n-nonanoic acid] results in decreased expression of NNMT mRNA (PMID 33483757)
- [the compound co-treated with perfluorooctane sulfonic acid] results in decreased expression of NNMT mRNA (PMID 33483757)
- [the compound co-treated with Dietary Sucrose] results in increased expression of NOCT mRNA (PMID 28433925)
- 1,1-dimethylbutyl-1-deoxy-Delta(9)-THC inhibits the reaction [the compound results in increased expression of NOS2 mRNA] (PMID 32949586)
- Anthocyanins inhibits the reaction [the compound results in increased expression of NOS2 protein] (PMID 24795233)
- [bisphenol A co-treated with the compound] results in increased activity of NOS2 protein (PMID 34749877)
- [the compound co-treated with Allura Red AC Dye] results in increased expression of NOS2 protein (PMID 37719200)
- the compound promotes the reaction [arsenite results in increased expression of NOS2 mRNA] (PMID 18296743)
- Diethylhexyl Phthalate inhibits the reaction [[Streptozocin co-treated with the compound] results in increased expression of NOS2 mRNA] (PMID 33484791)
- imeglimin inhibits the reaction [[NG-Nitroarginine Methyl Ester co-treated with the compound] results in increased expression of NOS2 mRNA] (PMID 34375928)

Compound: Dietary Fats (MeSH D004041)
